L-ascorbate degradation I (bacterial, anaerobic)

Organism: Escherichia coli K-12 MG1655
Source: EcoCyc 27.1

Identifier: PWY0-301
Synonyms: ascorbic acid degradation I
Pathway class: L-Ascorbate Degradation
Linked pathways: D-xylulose 5-phosphate -> pentose phosphate pathway (non-oxidative branch) I
Evidence: experimental
References: PMID 11741871, 12644495

Summary:
E. coli is able to utilize L-ascorbate (vitamin C) as the sole source of carbon under anaerobic conditions [PMID 11741871].

L-ascorbate is imported and converted to L-ascorbate-6-phosphate by the L-ascorbate PTS transporter [PMID 12644495]. L-ascorbate-6-phosphate is subsequently metabolized by UlaG, UlaD, UlaE and UlaF to D-xylulose-5-phosphate, which can enter central metabolism via the non-oxidative branch of the pentose phosphate pathway [PMID 11741871]. 

Expression of the ula regulon is regulated by the L-ascorbate 6-phosphate-binding repressor UlaR and by cAMP-CRP [PMID 14996803, 18844374].

Steps:
1. an [HPr protein]-Nπ-phospho-L-histidine [in] + L-ascorbate [out] => L-ascorbate 6-phosphate [in] + an [HPr]-L-histidine [in] (EC 2.7.1.194; RXN0-2461; location: inner membrane (sensu Gram-negative Bacteria))
   enzyme: transport and phosphorylation of L-ascorbate, encoded by ulaA (b4193) + ulaB (b4194) + ulaC (b4195); Km L-ascorbate 9 µM; evidence: computational, experimental, PMID 12644495
2. L-ascorbate 6-phosphate + H2O => 3-keto-L-gulonate 6-phosphate (EC 3.1.1; RXN0-5214)
   enzyme: L-ascorbate-6-phosphate lactonase, encoded by ulaG (b4192); cofactors: Mn2+; Km L-ascorbate 6-phosphate 87 µM; evidence: author statement, experimental, PMID 12644495, 20359483. Note: Co2+ can substitute for Mn2+ [PMID 20359483].
3. H+ + 3-keto-L-gulonate 6-phosphate => L-xylulose 5-phosphate + CO2 (EC 4.1.1.85; RXN0-705)
   enzyme: 3-keto-L-gulonate-6-phosphate decarboxylase, encoded by sgbH (b3581); kcat 3-keto-L-gulonate 6-phosphate 64 /s; evidence: experimental, PMID 11741871. Note: 3-keto-L-gulonate is not a substrate [PMID 11741871].
   enzyme: 3-keto-L-gulonate-6-phosphate decarboxylase, encoded by ulaD (b4196); cofactors: Mg2+; Km 3-keto-L-gulonate 6-phosphate 670 µM; evidence: experimental, PMID 11741871, 15157077. Note: 3-keto-L-gulonate is not a substrate [PMID 11741871]. The enzyme can catalyze an aldol condensation reaction with D-ribulose 5-phosphate and L-xylulose 5-phosphate at low efficiency [PMID 15697206].
4. L-xylulose 5-phosphate => L-ribulose 5-phosphate (EC 5.1.3.22; LXULRU5P-RXN)
   enzyme: L-xylulose 5-phosphate 3-epimerase, encoded by sgbU (b3582); evidence: computational, PMID 10913097
   enzyme: L-ribulose-5-phosphate 3-epimerase, encoded by ulaE (b4197); evidence: experimental, PMID 11741871
5. L-ribulose 5-phosphate <=> D-xylulose 5-phosphate (EC 5.1.3.4; RIBULPEPIM-RXN)
   enzyme: L-ribulose-5-phosphate 4-epimerase, encoded by ulaF (b4198); evidence: experimental, PMID 11741871
   enzyme: L-ribulose-5-phosphate 4-epimerase, encoded by araD (b0061); cofactors: Zn2+; Km L-ribulose 5-phosphate 47 µM, L-ribulose 5-phosphate 47.1 µM, L-ribulose 5-phosphate 87 µM; kcat L-ribulose 5-phosphate 17.3 /s, L-ribulose 5-phosphate 19.4 /s, L-ribulose 5-phosphate 20.4 /s; evidence: experimental, PMID 9548961, 10769138, 10769139, 11732896. Note: The enzyme was first purified from E. coli B/r [PMID 4879898].  The equilibrium constant is 1.2, in favor of the D-xylulose-5-phosphate epimer [PMID 9548961].  The data from [PMID 10769139] and [PMID 11732896] are for E. coli B/r.
   enzyme: L-ribulose-5-phosphate 4-epimerase, encoded by sgbE (b3583); evidence: experimental, PMID 10913097, 11741871

Genes (11): ulaA, ulaB, ulaC, ulaG, sgbH, ulaD, sgbU, ulaE, ulaF, araD, sgbE
